Reaction: H2O + O2 + N6-(delta2-Isopentenyl)-adenine <-> H2O + Adenine + 3-Methylbut-2-enal (SABIO-RK)

Zea mays: cytokinin dehydrogenase (EC 1.5.99.12), CKX1 (Q9T0N8). Source: Catalytic reaction of cytokinin dehydrogenase: preference fro quinones as electron acceptors (PMID 14965342).
  - O2 + N6-(delta2-Isopentenyl)-adenine + H2O => 3-Methylbut-2-enal + H2O + Adenine; rate law Ternary Complex Mechanism; recombinant; pH 6.5, 37 °C; kcat 0.6 s^-1, concentration(unknown compound) 4.5e-09 to 7.3e-07 M, concentration(N6-(delta2-Isopentenyl)-adenine) 0.00015 M
  - N6-(delta2-Isopentenyl)-adenine + H2O + O2 => H2O + Adenine + 3-Methylbut-2-enal; rate law Ternary Complex Mechanism; recombinant; pH 6.5, 37 °C; Km(N6-(delta2-Isopentenyl)-adenine) 0.00044 M, concentration(N6-(delta2-Isopentenyl)-adenine) 0.00015 M, kcat 0.6 s^-1, concentration(unknown compound) 4.5e-09 to 7.3e-07 M